Type: complex
Organism: Homo sapiens

Curated causal relations that act on it:
1. TGFBRAP1 (Transforming growth factor-beta receptor-associated protein 1) is a component of [this complex].
  Evidence (PMID 23351085; Homo sapiens): The two Vps-C complexes CORVET (class C core vacuole/endosome tethering) and HOPS (homotypic fusion and vacuole protein sorting) perform diverse biochemical functions in endocytosis: they tether membranes, interact with Rab GTPases, activate and proof-read SNARE assembly to drive membrane fusion, and possibly attach endosomes to the cytoskeleton. The core subunits Vps11, Vps16 and Vps18 present the SNARE-interacting Vps33 subunit on one side and bind the Rab GTPase interaction module through Vps3/Vps8 (in CORVET) or Vps39/Vps41 (in HOPS) on the other side (Fig. 3A) The core subunits Vps11, Vps16 and Vps18 present the SNARE-interacting Vps33 subunit on one side and bind the Rab GTPase interaction module through Vps3/Vps8 (in CORVET) or Vps39/Vps41 (in HOPS) on the other side (Fig. 3A)
2. VPS11 (Vacuolar protein sorting-associated protein 11 homolog) is a component of [this complex].
  Evidence (PMID 23351085; Homo sapiens): The two Vps-C complexes CORVET (class C core vacuole/endosome tethering) and HOPS (homotypic fusion and vacuole protein sorting) perform diverse biochemical functions in endocytosis: they tether membranes, interact with Rab GTPases, activate and proof-read SNARE assembly to drive membrane fusion, and possibly attach endosomes to the cytoskeleton. The core subunits Vps11, Vps16 and Vps18 present the SNARE-interacting Vps33 subunit on one side and bind the Rab GTPase interaction module through Vps3/Vps8 (in CORVET) or Vps39/Vps41 (in HOPS) on the other side (Fig. 3A) The core subunits Vps11, Vps16 and Vps18 present the SNARE-interacting Vps33 subunit on one side and bind the Rab GTPase interaction module through Vps3/Vps8 (in CORVET) or Vps39/Vps41 (in HOPS) on the other side (Fig. 3A)
3. VPS16 (Vacuolar protein sorting-associated protein 16 homolog) is a component of [this complex].
  Evidence (PMID 23351085; Homo sapiens): The two Vps-C complexes CORVET (class C core vacuole/endosome tethering) and HOPS (homotypic fusion and vacuole protein sorting) perform diverse biochemical functions in endocytosis: they tether membranes, interact with Rab GTPases, activate and proof-read SNARE assembly to drive membrane fusion, and possibly attach endosomes to the cytoskeleton. The core subunits Vps11, Vps16 and Vps18 present the SNARE-interacting Vps33 subunit on one side and bind the Rab GTPase interaction module through Vps3/Vps8 (in CORVET) or Vps39/Vps41 (in HOPS) on the other side (Fig. 3A) The core subunits Vps11, Vps16 and Vps18 present the SNARE-interacting Vps33 subunit on one side and bind the Rab GTPase interaction module through Vps3/Vps8 (in CORVET) or Vps39/Vps41 (in HOPS) on the other side (Fig. 3A)
4. VPS18 (Vacuolar protein sorting-associated protein 18 homolog) is a component of [this complex].
  Evidence (PMID 23351085; Homo sapiens): The two Vps-C complexes CORVET (class C core vacuole/endosome tethering) and HOPS (homotypic fusion and vacuole protein sorting) perform diverse biochemical functions in endocytosis: they tether membranes, interact with Rab GTPases, activate and proof-read SNARE assembly to drive membrane fusion, and possibly attach endosomes to the cytoskeleton. The core subunits Vps11, Vps16 and Vps18 present the SNARE-interacting Vps33 subunit on one side and bind the Rab GTPase interaction module through Vps3/Vps8 (in CORVET) or Vps39/Vps41 (in HOPS) on the other side (Fig. 3A) The core subunits Vps11, Vps16 and Vps18 present the SNARE-interacting Vps33 subunit on one side and bind the Rab GTPase interaction module through Vps3/Vps8 (in CORVET) or Vps39/Vps41 (in HOPS) on the other side (Fig. 3A)
5. VPS33A (Vacuolar protein sorting-associated protein 33A) is a component of [this complex].
  Evidence (PMID 23351085; Homo sapiens): The two Vps-C complexes CORVET (class C core vacuole/endosome tethering) and HOPS (homotypic fusion and vacuole protein sorting) perform diverse biochemical functions in endocytosis: they tether membranes, interact with Rab GTPases, activate and proof-read SNARE assembly to drive membrane fusion, and possibly attach endosomes to the cytoskeleton. The core subunits Vps11, Vps16 and Vps18 present the SNARE-interacting Vps33 subunit on one side and bind the Rab GTPase interaction module through Vps3/Vps8 (in CORVET) or Vps39/Vps41 (in HOPS) on the other side (Fig. 3A) The core subunits Vps11, Vps16 and Vps18 present the SNARE-interacting Vps33 subunit on one side and bind the Rab GTPase interaction module through Vps3/Vps8 (in CORVET) or Vps39/Vps41 (in HOPS) on the other side (Fig. 3A)
6. VPS8 (Vacuolar protein sorting-associated protein 8 homolog) is a component of [this complex].
  Evidence (PMID 23351085; Homo sapiens): The two Vps-C complexes CORVET (class C core vacuole/endosome tethering) and HOPS (homotypic fusion and vacuole protein sorting) perform diverse biochemical functions in endocytosis: they tether membranes, interact with Rab GTPases, activate and proof-read SNARE assembly to drive membrane fusion, and possibly attach endosomes to the cytoskeleton. The core subunits Vps11, Vps16 and Vps18 present the SNARE-interacting Vps33 subunit on one side and bind the Rab GTPase interaction module through Vps3/Vps8 (in CORVET) or Vps39/Vps41 (in HOPS) on the other side (Fig. 3A) The core subunits Vps11, Vps16 and Vps18 present the SNARE-interacting Vps33 subunit on one side and bind the Rab GTPase interaction module through Vps3/Vps8 (in CORVET) or Vps39/Vps41 (in HOPS) on the other side (Fig. 3A)

Regulated entity: CORVET tethering complex
Identifier: SIGNOR-C550
Members: VPS8, TGFBRAP1, VPS33A, VPS16, VPS11, VPS18